TRNA-queuosine biosynthesis in Nitratidesulfovibrio vulgaris (strain DP4) (Desulfovibrio vulgaris)

Class: tRNA modification

Member: S-adenosylmethionine:tRNA ribosyltransferase-isomerase, gene queA (Dvul_0043), UniProt A1V9F1, EC 2.4.99.17
  7-aminomethyl-7-carbaguanosine(34) in tRNA + S-adenosyl-L-methionine = epoxyqueuosine(34) in tRNA + adenine + L-methionine + 2 H(+) [RHEA:32155]
  Location: Cytoplasm
  Evidence for the pathway: by sequence model
Member: NADPH-dependent 7-cyano-7-deazaguanine reductase, gene queF (Dvul_2025), UniProt A1VF25, EC 1.7.1.13
  7-aminomethyl-7-carbaguanine + 2 NADP(+) = 7-cyano-7-carbaguanine + 2 NADPH + 3 H(+) [RHEA:13409]
  Location: Cytoplasm
  Evidence for the pathway: by sequence model
Member: Queuine tRNA-ribosyltransferase, gene tgt (Dvul_2243), UniProt A1VFP3, EC 2.4.2.29
  7-aminomethyl-7-carbaguanine + guanosine(34) in tRNA = 7-aminomethyl-7-carbaguanosine(34) in tRNA + guanine [RHEA:24104]
  Cofactors: Zn(2+)
  Evidence for the pathway: by sequence model
